Isosorbide
Homo sapiens, Comparative Toxicogenomics Database, MeSH D007547

Isosorbide analog results in decreased activity of protein:
- BCHE (PMID 18606399)

Interactions in context:
- NFE2L2 protein affects the susceptibility to Isosorbide (PMID 32023790)

Effects on cell and tissue processes:
- Isosorbide results in increased negative regulation of cell population proliferation, in Precursor Cells, B-Lymphoid, Cell Line, Tumor (PMID 32023790)
- [NFE2L2 protein affects the susceptibility to Isosorbide] which results in increased positive regulation of cell population proliferation, in Precursor Cells, B-Lymphoid, Cell Line, Tumor (PMID 32023790)
